Reaction: Estradiol-17beta + H+ + Oxygen + NADH <=> 2-Hydroxyestradiol + NAD+ + H2O
KEGG reaction R03088

Equation
Estradiol-17beta + H+ + Oxygen + NADH <=> 2-Hydroxyestradiol + NAD+ + H2O

Compounds
* H2O (C00001, H2O)
* NAD+ (C00003, C21H28N7O14P2)
* NADH (C00004, C21H29N7O14P2)
* Oxygen (C00007, O2)
* H+ (C00080, H)
* Estradiol-17beta (C00951, C18H24O2)
* 2-Hydroxyestradiol (C05301, C18H24O3)

Substrate-product pairs
* NAD+ / NADH (RC00001)
* Estradiol-17beta / 2-Hydroxyestradiol (RC00046)

Pathways
* Steroid hormone biosynthesis (map00140)

Enzymes
* unspecific monooxygenase (EC 1.14.14.1)

Orthologs
* cytochrome P450 family 1 subfamily B1 (CYP1B1, K07410): human CYP1B1
